cellcycle.1 (part 2 of 2)
published molecular map. Organism: Homo sapiens.

339. E2F1/DP1*/PCAF (DP1 {phosphorylated}:PCAF:E2F1 {phosphorylated, acetylated at Lys}) [Nucleus] => PCAF [Nucleus] + E2F1 {phosphorylated, acetylated at Lys} [Nucleus] + DP1 {phosphorylated} [Nucleus] (dissociation; PMID 15840440, 15133492)
340. DP1 {phosphorylated} [Nucleus] => DP1 [Nucleus]
341. E2F1 [Nucleus] + DP1 [Nucleus] => E2F1/DP1 (DP1:E2F1) [Nucleus] (association)
342. E2F1 {phosphorylated, acetylated at Lys} [Nucleus] => E2F1 {phosphorylated} [Nucleus] (catalysed by HDAC1 [Nucleus]; E2F1 deacetylated by pRB/HDAC Deacetylation by HDAC1; PMID 15126619, 10753885)
343. E2F1 {phosphorylated} [Nucleus] => E2F1 [Nucleus]
344. DP1 [Cytoplasm] => DP1 [Nucleus] (transport; catalysed by E2F1 [Nucleus]; PMID 8832394)
345. E2F1 [Nucleus] + p16INK4A [Cytoplasm] => E2F1/p14ARF (E2F1:p14ARF) [Nucleus] (association; E2F1 sequestrated by ARF in the nucleolus.; PMID 16135794, 12446760)
346. E2F1 [Nucleus] => (degraded) (catalysed by p14ARF [Nucleus]; p14ARF induce the degradation of E2F1, E2F2 and E2F3 via the proteasome; PMID 11274364)
347. E2F1 [Nucleus] => E2F1 {phosphorylated at Ser403} [Nucleus] (catalysed by TFIIH [Nucleus]; Phosphorylation at the Ser-403 in S phase by the TFIIH kinase targets E2F1 for its rapid ubiquitination and degradation through the ubiquitin-proteasome pathway. Phosphorylation at Ser-403 and Thr-433 by the basal TF TFHII triggers E2F1 degradation.; PMID 15123636, 16213134)
348. E2F1 [Nucleus] => E2F Family [Cytoplasm] (uncertain step)
349. E2F1/p14ARF (E2F1:p14ARF) [Nucleus] => E2F1/p14ARF (E2F1:p14ARF) [Nucleolus] (transport; E2F1 sequestrated by ARF in the nucleolus.; PMID 16135794, 12446760)
350. E2F1 {phosphorylated at Ser403} [Nucleus] => (degraded) (Degradation depends upon ubiquitination. E3: F-box protein p45Skp2; PMID 16213134)
351. E2F Family [Cytoplasm] => E2F1_alone [Cytoplasm] (uncertain step)
352. E2F Family [Cytoplasm] => E2F2_alone [Cytoplasm] (uncertain step)
353. E2F Family [Cytoplasm] => E2F3_alone [Cytoplasm] (uncertain step)
354. TOPBP1 [Nucleus] + E2F1/DP1 (DP1:E2F1 {acetylated at Lys, phosphorylated at Ser31}) [Nucleus] => TOPBP1:E2F1 {acetylated at Lys, phosphorylated at Ser31}:DP1 [Nucleus] (association; Upon DNA damage and ATM phosphorylation, the transcriptional activity, the apoptotic and the S phase-inducing activites of E2F1 are inhibited by binding to TopBP1 (inhibition RB-independant). Induce damage repair.; PMID 15838517, 12697828)
355. pRB*/E2F1/DP1 (RB1:DP1:E2F1) [Nucleus] + HDAC1 [Nucleus] + BAF250 [Nucleus] => pRB*/E2F1/DP1*/SWI/SNF/HDAC1 (RB1:E2F1:DP1:BAF250:HDAC1) [Nucleus] (association; The recruitment of SWI/SNF seems to be necessary for the recrutement de HDAC1; PMID 15126619, 15838516, 11420729, 15105433)
356. RB1 {phosphorylated} [Nucleus] => RB1 [Nucleus] (catalysed by PPP1*/PPP1R (PPP1C:PPP1R) [Nucleus]; PMID 8380224, 9315635, 10773440)
357. SIN3B [Nucleus] + HDAC1 [Nucleus] => HDAC1:SIN3B [Nucleus] (association; PMID 10964686)
358. SIN3B [Nucleus] + E2F6:DP1:EPC1:EZH2:EED [Nucleus] => E2F6:EPC1:SIN3B:EZH2:DP1:EED [Nucleus] (association; PMID 15536069)
359. p130 {phosphorylated} [Nucleus] => (degraded) (Degradation via the ubiquitin-proteasome system. Degradation via SCF(SKP2) (=SKP1-Culin1-SKP2); PMID 10773440, 12717421)
360. p130 {phosphorylated} [Nucleus] + cyclin A2*/CDK2 (CDK2:CyclinA) [Nucleus] => cyclin A2*/CDK2/p130 (CDK2:CyclinA:p130 {phosphorylated}) [Nucleus] (association; p130 binds to and inhibits CYCLINA-CDK2, independantly of its phosphorylation state.; PMID 15456871, 12006580, 11237530)
361. p130 {phosphorylated} [Nucleus] + cyclin E1*/CDK2 (CyclinE:CDK2 {phosphorylated at Thr160}) [Nucleus] => cyclin E1*/CDK2/p130 (CyclinE:CDK2 {phosphorylated at Thr160}:p130 {phosphorylated}) [Nucleus] (association; p130 binds to and inhibits CYCLINE-CDK2, independantly of its phosphorylation state.; PMID 15456871, 12006580, 11237530)
362. E2F6 cofactors [Cytoplasm] may activate E2F6 [Nucleus]
363. E2F6 [Nucleus] => E2F6 [Cytoplasm] (transport)
364. E2F6 [Nucleus] inhibits BRCA1 gene [Gene compartment] (PMID 12909625)
365. E2F6 [Nucleus] inhibits CBX5 gene [Gene compartment] (PMID 12909625)
366. E2F6 [Nucleus] => CyclinA2 gene [Gene compartment] (uncertain step; PMID 12771133)
367. E2F6 [Nucleus] => CyclinB2 gene [Gene compartment] (uncertain step; PMID 12771133)
368. E2F6 [Nucleus] => CDK1 gene [Gene compartment] (uncertain step; PMID 12771133)
369. E2F6 [Nucleus] inhibits CDC6 gene [Gene compartment] (PMID 15574595)
370. E2F6 [Nucleus] => CDC25A gene [Gene compartment] (uncertain step; PMID 12004135)
371. E2F6 [Nucleus] => CHEK2 gene [Gene compartment] (uncertain step; PMID 12909625)
372. E2F6 [Nucleus] inhibits CYC1 gene [Gene compartment] (PMID 10998368)
373. E2F6 [Nucleus] => DDX11 gene [Gene compartment] (uncertain step; PMID 12909625)
374. E2F6 [Nucleus] => E2F1 gene [Gene compartment] (uncertain step; PMID 12004135)
375. E2F6 [Nucleus] => EXOSC8 gene [Gene compartment] (uncertain step; PMID 12909625)
376. E2F6 [Nucleus] inhibits H19 gene [Gene compartment] (PMID 15985428)
377. E2F6 [Nucleus] => MCM3 gene [Gene compartment] (uncertain step; PMID 12909625)
378. E2F6 [Nucleus] => MYC gene [Gene compartment] (uncertain step; PMID 12004135)
379. E2F6 [Nucleus] inhibits p68 gene [Gene compartment] (PMID 15574595)
380. E2F6 [Nucleus] inhibits PCNA gene [Gene compartment] (PMID 15574595)
381. E2F6 [Nucleus] => RAD51AP1 gene [Gene compartment] (uncertain step; PMID 12909625)
382. E2F6 [Nucleus] inhibits RBBP4 gene [Gene compartment] (PMID 12909625)
383. E2F6 [Nucleus] inhibits RBBP8 gene [Gene compartment] (PMID 12909625)
384. E2F6 [Nucleus] inhibits RRM1 gene [Gene compartment] (PMID 15574595)
385. E2F6 [Nucleus] inhibits RRM2 gene [Gene compartment] (PMID 15574595)
386. E2F6 [Nucleus] activates SPAG7 gene [Gene compartment] (PMID 12909625)
387. E2F6 [Nucleus] activates Tubulin-alpha1A gene [Gene compartment] (PMID 15936277)
388. E2F6 [Nucleus] inhibits TYMS gene [Gene compartment] (PMID 15574595)
389. E2F6 [Nucleus] activates ZNF83 gene [Gene compartment] (PMID 12909625)
390. E2F6 [Nucleus] activates ZNF451 gene [Gene compartment] (PMID 12909625)
391. E2F6 [Nucleus] activates WDR36 gene [Gene compartment] (PMID 12909625)
392. E2F6 [Nucleus] inhibits UXT gene [Gene compartment] (PMID 12909625)
393. E2F6 [Nucleus] activates BRD7 gene [Gene compartment] (PMID 16792505)
394. E2F6 [Nucleus] inhibits TK1 gene [Gene compartment] (PMID 15574595)
395. E2F6 [Nucleus] inhibits POLA gene [Gene compartment] (PMID 15574595)
396. E2F6 [Cytoplasm] + DP1 [Cytoplasm] => E2F6/DP1 (E2F6:DP1) [Cytoplasm] (association)
397. E2F6/DP1 (E2F6:DP1) [Cytoplasm] => E2F6/DP1 (E2F6:DP1) [Nucleus] (transport; PMID 15536069)
398. EPC1 [Nucleus] + E2F6/DP1 (E2F6:DP1) [Nucleus] => E2F6:DP1:EPC1 [Nucleus] (association; PMID 15536069)
399. MAX:MGA [Nucleus] + E2F6/DP1 (E2F6:DP1) [Nucleus] => E2F6:DP1:MAX:MGA [Nucleus] (association; PMID 15536069, 12004135, 15126619)
400. EZH2 [Nucleus] + E2F6:DP1:EPC1 [Nucleus] + EED [Nucleus] => E2F6:DP1:EPC1:EZH2:EED [Nucleus] (association; PMID 15536069, 15470680)
401. BAT8 [Nucleus] + E2F6:DP1:MAX:MGA [Nucleus] + EHMT1 [Nucleus] => E2F6:MAX:DP1:MGA:BAT8:EHMT1 [Nucleus] (association; PMID 12004135, 15126619)
402. HP1gamma [Nucleus] + E2F6:MAX:DP1:MGA:BAT8:EHMT1 [Nucleus] => HP1gamma*/BAT8/EHMT1/ DP1*/MGA/E2F6/MAX (HP1gamma:BAT8:DP1:MGA:E2F6:MAX:EHMT1) [Nucleus] (association; PMID 12004135, 15126619, 15536069)
403. E2F5 cofactors [Cytoplasm] may activate E2F5 [Nucleus]
404. E2F5 [Nucleus] inhibits BIRC5 gene [Gene compartment] (PMID 15271987)
405. E2F5 [Nucleus] inhibits ESR1 gene [Gene compartment] (PMID 12789259)
406. E2F5 [Nucleus] activates FSHR gene [Gene compartment] (PMID 11883315)
407. E2F5 [Nucleus] inhibits GMNN gene [Gene compartment] (PMID 14990995)
408. E2F5 [Nucleus] inhibits MYC gene [Gene compartment] (PMID 12150994)
409. E2F5 [Nucleus] activates TERT gene [Gene compartment] (PMID 12368233)
410. E2F7 cofactors [Cytoplasm] may activate E2F7 [Nucleus]
411. E2F7 [Nucleus] inhibits CyclinE1 gene [Gene compartment] (PMID 14633988)
412. E2F7 [Nucleus] inhibits CDC6 gene [Gene compartment] (PMID 14633988)
413. E2F7 [Nucleus] inhibits E2F1 gene [Gene compartment] (PMID 14633988)
414. E2F7 [Nucleus] => E2F8 gene [Gene compartment] (uncertain step; PMID 16179649)
415. E2F8 cofactors [Cytoplasm] may activate E2F8 [Nucleus]
416. E2F8 [Nucleus] => 2xE2F8 [Nucleus]
417. E2F8 [Nucleus] inhibits CyclinA2 gene [Gene compartment] (PMID 16179649)
418. E2F8 [Nucleus] inhibits CyclinB1 gene [Gene compartment] (PMID 16179649)
419. E2F8 [Nucleus] inhibits CyclinE1 gene [Gene compartment] (PMID 16179649)
420. E2F8 [Nucleus] inhibits CDC6 gene [Gene compartment] (PMID 16179649)
421. E2F8 [Nucleus] inhibits E2F1 gene [Gene compartment] (PMID 16179649)
422. MGA [Nucleus] + MAX [Nucleus] => MAX:MGA [Nucleus] (association; PMID 15126619)
423. APC/C [Nucleus] + FZR1 [Nucleus] => APC/C:FZR1 [Nucleus] (association)
424. APC/C [Nucleus] + CDC20 {phosphorylated} [Nucleus] => APC/C:CDC20 {phosphorylated} [Nucleus] (association)
425. CyclinA [Nucleus] => (degraded) (catalysed by APC/C:CDC20 {phosphorylated} [Nucleus], APC/C:FZR1 [Nucleus]; Degradation during G1 by APC/C(FZR1) Degradation during M by APC/C(CDC20); PMID 15840442, 15577895)
426. CyclinB [Nucleus] => (degraded) (catalysed by APC/C:CDC20 {phosphorylated} [Nucleus]; PMID 16123593)
427. CDC25C [Cytoplasm] => CDC25C [Nucleus] (transport; Nuclear translocation during the G2 to M transition. Translocation via the proteins of the 14-3-3 group.; PMID 8348613, 12814430, 9836640, 9889122, 11063929)
428. CDC2/cyclin B1 (CyclinB:CDK1 {phosphorylated at Tyr15, phosphorylated at Thr14}) [Cytoplasm] => cyclin B1*/CDC2 (CDK1 {phosphorylated at Thr14}:CyclinB) [Cytoplasm] (catalysed by CDC25C [Cytoplasm]; Dephosphorylation of CDC2 induces its activation.; PMID 10373560, 8348613, 12814430)
429. cyclin B1*/CDC2 (CDK1 {phosphorylated at Thr14}:CyclinB) [Cytoplasm] => CDC2/cyclin B1 (CyclinB:CDK1) [Cytoplasm] (catalysed by CDC25C [Cytoplasm]; Dephosphorylation of CDC2 induces its activation.; PMID 10373560, 8348613, 12814430)
430. cyclin B1*/CDC2 (CDK1 {phosphorylated at Tyr15}:CyclinB) [Cytoplasm] => CDC2/cyclin B1 (CyclinB:CDK1) [Cytoplasm] (catalysed by CDC25C [Cytoplasm]; Dephosphorylation of CDC2 induces its activation.; PMID 10373560, 8348613, 12814430, 10827953, 8440392, 15456846, 12524548, 8119945, 8428594, 15107615, 12411508)
431. CDC2/cyclin B1 (CyclinB:CDK1 {phosphorylated at Tyr15, phosphorylated at Thr14}) [Cytoplasm] => cyclin B1*/CDC2 (CDK1 {phosphorylated at Tyr15}:CyclinB) [Cytoplasm] (catalysed by CDC25C [Cytoplasm]; Dephosphorylation of CDC2 induces its activation.; PMID 10373560, 8348613, 12814430)
432. CDC25C [Nucleus] => CDC25C {phosphorylated} [Nucleus] (catalysed by cyclin B1*/CDC2 (CyclinB:CDK1 {phosphorylated at Thr161}) [Nucleus]; Inactivated by phosphorylation by CHEK1 and CHEK2 Phosphorylation by CYCLINB-CDC2; PMID 12478465, 12814430, 11313986)
433. cyclin B1*/CDC2 (CDK1 {phosphorylated at Tyr15, phosphorylated at Thr14}:CyclinB) [Nucleus] => cyclin B1*/CDC2 (CyclinB:CDK1 {phosphorylated at Thr14}) [Nucleus] (catalysed by CDC25C {phosphorylated} [Nucleus]; dephosphorylation of CDC2 induce its activation; PMID 10373560, 8348613, 12814430)
434. cyclin B1*/CDC2 (CyclinB:CDK1 {phosphorylated at Thr14}) [Nucleus] => CDC2/cyclin B1 (CDK1:CyclinB) [Nucleus] (catalysed by CDC25C {phosphorylated} [Nucleus]; dephosphorylation of CDC2 induce its activation; PMID 10373560, 8348613, 12814430)
435. cyclin B1*/CDC2 (CyclinB:CDK1 {phosphorylated at Tyr15}) [Nucleus] => CDC2/cyclin B1 (CDK1:CyclinB) [Nucleus] (catalysed by CDC25C {phosphorylated} [Nucleus]; Dephosphorylation of CDC2 induces its activation.; PMID 10373560, 8348613, 12814430, 1828290)
436. cyclin B1*/CDC2 (CDK1 {phosphorylated at Tyr15, phosphorylated at Thr14}:CyclinB) [Nucleus] => cyclin B1*/CDC2 (CyclinB:CDK1 {phosphorylated at Tyr15}) [Nucleus] (catalysed by CDC25C {phosphorylated} [Nucleus]; Dephosphorylation of CDC2 induces its activation.; PMID 10373560, 8348613, 12814430)
437. CDC25C {phosphorylated} [Nucleus] => CDC25C {phosphorylated at Ser216, phosphorylated} [Nucleus] (catalysed by CHEK1 {phosphorylated at S317, phosphorylated at S345} [Nucleus], CHEK2 {phosphorylated at Thr68} [Nucleus]; Inactivated by phosphorylation by CHEK1 and CHEK2 Phosphorylation by CYCLINB-CDC2; PMID 12478465, 12814430, 9278512, 9836640, 9889122, 11313986)
438. cyclin B1*/CDC2 (CyclinB:CDK1 {phosphorylated at Thr14}) [Nucleus] => cyclin B1*/CDC2 (CDK1 {phosphorylated at Tyr15, phosphorylated at Thr14}:CyclinB) [Nucleus] (catalysed by WEE1 [Nucleus]; CDC2 phosphorylation at Tyr15 by WEE1, only when CDC2 is bound to a cyclin. WEE1 allows CDC2 to stay in an inactive state after its translocation during G2.; PMID 12814430, 10373560, 8348613, 9001210, 1384126, 15037762)
439. cyclin B1*/CDC2 (CyclinB:CDK1 {phosphorylated at Thr14}) [Nucleus] => cyclin B1*/CDC2 (CDK1 {phosphorylated at Thr14}:CyclinB) [Cytoplasm] (transport; The NES (Nuclear Export Signal) of cyclin B induces its active export. This export seems to be done via a CRM1 complex and would need the GTPaseRan/TC4; PMID 9679058, 9670027, 10373560)
440. cyclin B1*/CDC2 (CDK1 {phosphorylated at Tyr15, phosphorylated at Thr14}:CyclinB) [Nucleus] => CDC2/cyclin B1 (CyclinB:CDK1 {phosphorylated at Tyr15, phosphorylated at Thr14}) [Cytoplasm] (transport; The NES (nuclear export signal) of the cyclin B allows its active export. Export via the CRM1 complex, seems to need GTPaseRan/TC4; PMID 10373560, 9679058, 9670027)
441. CDC2/cyclin B1 (CyclinB:CDK1 {phosphorylated at Tyr15, phosphorylated at Thr14}) [Cytoplasm] => cyclin B1*/CDC2 (CDK1 {phosphorylated at Tyr15, phosphorylated at Thr14}:CyclinB) [Nucleus] (transport; PMID 10373560, 10395539, 11063929)
442. cyclin B1*/CDC2 (CDK1 {phosphorylated at Thr14}:CyclinB) [Cytoplasm] => CDC2/cyclin B1 (CyclinB:CDK1 {phosphorylated at Tyr15, phosphorylated at Thr14}) [Cytoplasm] (catalysed by PKMYT1 [Cytoplasm]; Phosphorylation only when CDC2 is bound to the cyclin D.; PMID 10373560, 9001210, 12814430)
443. cyclin B1*/CDC2 (CDK1 {phosphorylated at Thr14}:CyclinB) [Cytoplasm] => cyclin B1*/CDC2 (CyclinB:CDK1 {phosphorylated at Thr14}) [Nucleus] (transport; PMID 10373560, 11063929)
444. CDC2/cyclin B1 (CDK1:CyclinB) [Nucleus] => cyclin B1*/CDC2 (CyclinB:CDK1 {phosphorylated at Thr161}) [Nucleus] (catalysed by CDK7/cyclin H*/MNAT1 (CDK7 {phosphorylated at Thr170}:CyclinH:MNAT1) [Nucleus]; CDK activity stimulated by its CAK-complex phosphorylation.; PMID 12459251, 12814430, 7799941)
445. CDC2/cyclin B1 (CDK1:CyclinB) [Nucleus] => cyclin B1*/CDC2 (CyclinB:CDK1 {phosphorylated at Tyr15}) [Nucleus] (catalysed by WEE1 [Nucleus]; CDC2 phosphorylation at Tyr15 by WEE1, only when CDC2 is bound to a cyclin. WEE1 allows CDC2 to stay in an inactive state after its translocation in late G2; PMID 12814430, 10373560, 8348613, 9001210, 15037762)
446. WEE1 [Nucleus] => WEE1 {phosphorylated} [Nucleus] (catalysed by CHEK1 {phosphorylated at S317, phosphorylated at S345} [Nucleus], cyclin B1*/CDC2 (CyclinB:CDK1 {phosphorylated at Thr161}) [Nucleus]; phosphorylation and inactivation of Wee1 kinase (yeast) Cyclin B phosphorylates Myt1 in vitro; PMID 8515817, 15070733, 7681363, 9268380)
447. CDC20 [Nucleus] => CDC20 {phosphorylated} [Nucleus] (catalysed by cyclin B1*/CDC2 (CyclinB:CDK1 {phosphorylated at Thr161}) [Nucleus]; PMID 15840442)
448. FZR1 [Nucleus] => FZR1 {phosphorylated} [Nucleus] (catalysed by cyclin A2*/CDK2 (CDK2 {phosphorylated at Thr160}:CyclinA) [Nucleus], cyclin B1*/CDC2 (CyclinB:CDK1 {phosphorylated at Thr161}) [Nucleus]; CYCLINB phosphorylates CDH1; PMID 10548110, 11598127)
449. cyclin B1*/CDC2 (CyclinB:CDK1 {phosphorylated at Thr161}) [Nucleus] + p21CIP1 {phosphorylated at Thr57} [Nucleus] => cyclin B1*/CDC2/CDKN1A (CyclinB:CDK1 {phosphorylated at Thr161}:p21CIP1) [Nucleus] (association; PMID 15798220)
450. cyclin B1*/CDC2 (CyclinB:CDK1 {phosphorylated at Thr161}) [Nucleus] => CyclinB [Nucleus] + CDK1 {phosphorylated at Thr161} [Nucleus] (dissociation)
451. FZR1 {phosphorylated} [Nucleus] => FZR1 [Nucleus] (catalysed by CDC14A [Nucleus]; PMID 15840442, 11598127)
452. CDK1 {phosphorylated at Thr161} [Nucleus] => CDK1 [Nucleus] (PMID 11355576)
453. cyclin B1*/CDC2 (CyclinB:CDK1 {phosphorylated at Tyr15}) [Nucleus] => cyclin B1*/CDC2 (CDK1 {phosphorylated at Tyr15}:CyclinB) [Cytoplasm] (transport; The NES (Nuclear Export Signal) of cyclin B induces its active export. This export seems to be done via a CRM1 complex and could need the GTPaseRan/TC4.; PMID 10373560, 9679058, 9670027)
454. cyclin B1*/CDC2 (CDK1 {phosphorylated at Tyr15}:CyclinB) [Cytoplasm] => cyclin B1*/CDC2 (CyclinB:CDK1 {phosphorylated at Tyr15}) [Nucleus] (transport; PMID 10373560, 10395539, 11063929)
455. cyclin B1*/CDC2 (CDK1 {phosphorylated at Tyr15}:CyclinB) [Cytoplasm] => CDC2/cyclin B1 (CyclinB:CDK1 {phosphorylated at Tyr15, phosphorylated at Thr14}) [Cytoplasm] (catalysed by PKMYT1 [Cytoplasm]; Phosphorylation only when CDC2 is bound to the cyclin D.; PMID 10373560, 9001210, 12814430)
456. CDC25C {phosphorylated at Ser216, phosphorylated} [Nucleus] => CDC25C {phosphorylated at Ser216, phosphorylated} [Cytoplasm] (transport; Phosphorylated CDC25 interacts with the 14-3-3 proteins which keep CDC25 outside of the nucleus.; PMID 12814430, 11313932, 11897663)
457. CDC2/cyclin B1 (CyclinB:CDK1) [Cytoplasm] => cyclin B1*/CDC2 (CDK1 {phosphorylated at Thr14}:CyclinB) [Cytoplasm] (catalysed by PKMYT1 [Cytoplasm]; Phosphorylation only when CDC2 is bound to the cyclin B; PMID 10373560, 9001210, 12814430, 9268380)
458. CDC2/cyclin B1 (CyclinB:CDK1) [Cytoplasm] => CDC2/cyclin B1 (CDK1:CyclinB) [Nucleus] (transport; PMID 10373560, 11063929)
459. CDC2/cyclin B1 (CyclinB:CDK1) [Cytoplasm] => cyclin B1*/CDC2 (CDK1 {phosphorylated at Tyr15}:CyclinB) [Cytoplasm] (catalysed by PKMYT1 [Cytoplasm]; Phosphorylation only when CDC2 is bound to the cyclin D.; PMID 10373560, 9001210, 12814430)
460. CDK4 [Cytoplasm] + p16INK4A [Cytoplasm] => CDK4/p16INK4a (p16INK4A:CDK4) [Cytoplasm] (association; inhibited by SERTAD1 [Cytoplasm]; sequestration of CDK4 to prevent its association with Cyclins D and RB phosphorylation.; PMID 11960696, 8078588, 8741839, 8001816, 8259215)
461. CDK6 [Cytoplasm] + p16INK4A [Cytoplasm] => CDK6/p16INK4a (CDK6:p16INK4A) [Cytoplasm] (association; sequestration of CDK6 to prevent its association with Cyclins D and RB phosphorylation; PMID 11960696, 8078588, 8741839, 8001816, 8259215)
462. p16INK4A [Cytoplasm] + CDK4 [Cytoplasm] => CDK4/p16INK4a (p16INK4A:CDK4) [Cytoplasm] (association; inhibited by SERTAD1 [Cytoplasm]; PMID 8078588, 8741839, 8001816, 8259215)
463. CDK4 [Cytoplasm] + p15INK4B [Cytoplasm] => CDK4/CDKN2B (CDK4:p15INK4B) [Cytoplasm] (association; PMID 8078588, 8741839, 8001816, 8259215)
464. CDK6 [Cytoplasm] + p15INK4B [Cytoplasm] => CDK6/CDKN2B (CDK6:p15INK4B) [Cytoplasm] (association; PMID 8078588, 8741839, 8001816, 8259215)
465. CDK4 [Cytoplasm] + CDC37 [Cytoplasm] => CDC37:CDK4 [Cytoplasm] (association; PMID 10385618, 10498883)
466. 2xHSP90 [Cytoplasm] + CDC37:CDK4 [Cytoplasm] => CDC37/HSP90/CDK4 (CDC37:2xHSP90:CDK4) [Cytoplasm] (association; PMID 10385618, 10498883)
467. CDC37/HSP90/CDK4 (CDC37:2xHSP90:CDK4) [Cytoplasm] => CDK4 [Cytoplasm] + CDC37/HSP90 (CDC37:2xHSP90) [Cytoplasm] (dissociation; PMID 10385618, 10498883)
468. CyclinD [Cytoplasm] + CDK4 [Cytoplasm] => cyclin D1*/CDK4 (CyclinD:CDK4) [Cytoplasm] (association; PMID 10385618, 10498883, 9106657)
469. cyclin D1*/CDK4 (CyclinD:CDK4) [Cytoplasm] => cyclin D1*/CDK4 (CyclinD:CDK4) [Nucleus] (transport; catalysed by p27KIP1 [Nucleus], p21CIP1 [Nucleus]; All three Cip/Kip family members direct the accumulation of cylinD-CDK complexes in the nucleus.; PMID 10385618)
470. p27KIP1 [Nucleus] + cyclin D1*/CDK4 (CyclinD:CDK4) [Nucleus] => cyclin D1*/CDK4/CDKN1B (CyclinD:CDK4:p27KIP1) [Nucleus] (association; The complex CYCLIND-CDK stability increases when bound to a Cip/Kip family member.; PMID 10385618)
471. cyclin D1*/CDK4 (CyclinD:CDK4) [Nucleus] => cyclin D1*/CDK4 (CyclinD {phosphorylated at Thr286}:CDK4) [Nucleus] (catalysed by GSK3beta [Nucleus]; PMID 12459251, 10385618, 16732330)
472. p21CIP1 [Nucleus] + cyclin D1*/CDK4 (CyclinD:CDK4) [Nucleus] => cyclin D1*/CDK4/CDKN1A (CyclinD:CDK4:p21CIP1) [Nucleus] (association; PMID 12836612)
473. cyclin D1*/CDK4/CDKN1B (CyclinD:CDK4:p27KIP1) [Nucleus] => cyclin D1*/CDK4/CDKN1B (CyclinD:CDK4 {phosphorylated at Thr172}:p27KIP1) [Nucleus] (catalysed by CDK7/cyclin H*/MNAT1 (CDK7 {phosphorylated at Thr170}:CyclinH:MNAT1) [Nucleus]; CDK activity stimulated by its CAK-complex phosphorylation.; PMID 12459251, 12814430, 16782892)
474. cyclin D1*/CDK4 (CyclinD {phosphorylated at Thr286}:CDK4) [Nucleus] => cyclin D1*/CDK4 (CyclinD {phosphorylated at Thr286}:CDK4) [Cytoplasm] (transport; T286 phosphorylation promote association of cyclin D1 with its nuclear exporter CRM1, leading to cytoplasmic translocation of cylcin D1; PMID 12459251, 10385618, 12851486)
475. cyclin D1*/CDK4 (CyclinD {phosphorylated at Thr286}:CDK4) [Cytoplasm] => CDK4 [Cytoplasm] + CyclinD {phosphorylated at Thr286} [Cytoplasm] (dissociation)
476. CyclinD {phosphorylated at Thr286} [Cytoplasm] => (degraded) (degradation of cyclin D via the ubiquitin-proteasome system; PMID 9736735)
477. cyclin E1*/CDK2 (CDK2:CyclinE) [Nucleus] => CDK2/cyclin E1 (CDK2 {phosphorylated at Tyr14, phosphorylated at Tyr15}:CyclinE) [Nucleus] (catalysed by WEE1 [Nucleus])
478. HSP90 [Cytoplasm] => 2xHSP90 [Cytoplasm]
479. PKMYT1 [Cytoplasm] => PKMYT1 {phosphorylated} [Cytoplasm]
480. p107 [Nucleus] + cyclin A2*/CDK2 (CDK2:CyclinA) [Nucleus] => cyclin A2*/CDK2/p107 (CDK2:CyclinA:p107) [Nucleus] (association; PMID 15456871, 12006580, 11237530)
481. p107 [Nucleus] + cyclin E1*/CDK2 (CyclinE:CDK2 {phosphorylated at Thr160}) [Nucleus] => cyclin E1*/CDK2/p107 (CyclinE:CDK2 {phosphorylated at Thr160}:p107) [Nucleus] (association; PMID 15456871, 12006580, 11237530)
482. CyclinC [Nucleus] + CDK3 [Nucleus] => cyclin C*/CDK3 (CyclinC:CDK3) [Nucleus] (association)
483. CDK1 [Cytoplasm] + CyclinB [Cytoplasm] => CDC2/cyclin B1 (CyclinB:CDK1) [Cytoplasm] (association; Cytoplasmic binding; PMID 9001210, 1717476)
484. CyclinA [Nucleus] + CDK2 [Nucleus] => cyclin A2*/CDK2 (CDK2:CyclinA) [Nucleus] (association)
485. cyclin A2*/CDK2 (CDK2:CyclinA) [Nucleus] + p27KIP1 [Nucleus] => CDK2/cyclin A2*/CDKN1B (CDK2:CyclinA:p27KIP1) [Nucleus] (association; Complex CYCLINA-CDK2 inhibited by its interaction with CKI; PMID 10385618)
486. cyclin A2*/CDK2 (CDK2:CyclinA) [Nucleus] => cyclin A2*/CDK2 (CDK2 {phosphorylated at Thr160}:CyclinA) [Nucleus] (catalysed by CDK7/cyclin H*/MNAT1 (CDK7 {phosphorylated at Thr170}:CyclinH:MNAT1) [Nucleus]; CDK activity activated by its phosphorylation by CAK-complex; PMID 11959850)
487. cyclin A2*/CDK2 (CDK2:CyclinA) [Nucleus] + p21CIP1 [Nucleus] => cyclin A2*/CDK2/CDKN1A (CyclinA:p21CIP1:CDK2 {phosphorylated at Thr160}) [Nucleus] (association; PMID 12836612)
488. p21CIP1 [Nucleus] => p21CIP1 {phosphorylated at Thr57} [Nucleus] (catalysed by cyclin A2*/CDK2 (CDK2:CyclinA) [Nucleus]; PMID 15798220)
489. CDK2 {phosphorylated at Thr160} [Nucleus] => CDK2 [Nucleus] (catalysed by CDKN3 [Nucleus]; PMID 11355576)
490. CyclinE [Nucleus] + CDK2 [Nucleus] => cyclin E1*/CDK2 (CDK2:CyclinE) [Nucleus] (association; PMID 7799941)
491. cyclin E1*/CDK2 (CDK2:CyclinE) [Nucleus] => cyclin E1*/CDK2 (CyclinE:CDK2 {phosphorylated at Thr160}) [Nucleus] (catalysed by CDK7/cyclin H*/MNAT1 (CDK7 {phosphorylated at Thr170}:CyclinH:MNAT1) [Nucleus]; CDK activity stimulated by its CAK-complex phosphorylation.; PMID 12459251, 12814430, 7629134)
492. cyclin E1*/CDK2 (CDK2:CyclinE) [Nucleus] + p27KIP1 [Nucleus] => CDK2/cyclin E1*/CDKN1B (CDK2:CyclinE:p27KIP1) [Nucleus] (association; Complex CYCLINE-CDK2 inhibited by its interaction with CKI.; PMID 10385618)
493. p27KIP1 [Nucleus] => p27KIP1 {phosphorylated at Thr187} [Nucleus] (catalysed by cyclin E1*/CDK2 (CyclinE:CDK2 {phosphorylated at Thr160}) [Nucleus]; Phosphorylation of p27 by cyclin E/CDK2 at Thr-187 results in targeting p27 for its degradation by proteolysis; PMID 10385618)
494. cyclin E1*/CDK2 (CyclinE:CDK2 {phosphorylated at Thr160}) [Nucleus] => cyclin E1*/CDK2 (CyclinE {phosphorylated at Thr380}:CDK2 {phosphorylated at Thr160}) [Nucleus] (catalysed by GSK3beta [Nucleus]; Cyclin E phosphorylation by CDK2 at Thr-380. Autophosphorylation of the complex CYCLINE/CDK2 at Thr-380 and Thr-62. Phosphorylation at Thr-380 also by GSK-3B. Two other sites of regulation: Ser-372 et Ser-384; PMID 8861947, 16131838)
495. cyclin E1*/CDK2 (CyclinE:CDK2 {phosphorylated at Thr160}) [Nucleus] + p21CIP1 [Nucleus] => cyclin E1*/CDK2/CDKN1A (CDK2 {phosphorylated at Thr160}:CyclinE:p21CIP1) [Nucleus] (association; PMID 12836612)
496. p27KIP1 {phosphorylated at Thr187} [Nucleus] => (degraded) (Proteolysis degradation via the SCF(SKP2) system. Preliminary phosphorylation and cytoplasm export needed for degradation.; PMID 10385618, 12814430, 12851486, 11355576)
497. cyclin E1*/CDK2 (CyclinE {phosphorylated at Thr380}:CDK2 {phosphorylated at Thr160}) [Nucleus] => CDK2 {phosphorylated at Thr160} [Nucleus] + CyclinE {phosphorylated at Thr380} [Nucleus] (dissociation; PMID 8861947)
498. CyclinE {phosphorylated at Thr380} [Nucleus] => (degraded) (Degradation via the ubiquitin/proteasome system.; PMID 8861947)
499. DP1 [Cytoplasm] + p14ARF [Nucleus] => p14ARF*/DP1 (DP1:p14ARF) [Nucleus] (association; Competition between ARF and E2F1 to bind DP1. ARF relocalize DP1 from the cytoplasm to the nucleolus; PMID 16135794, 12446760)
500. p14ARF*/DP1 (DP1:p14ARF) [Nucleus] => p14ARF*/DP1 (DP1:p14ARF) [Nucleolus] (transport; Cell cycle inhibition by sequestration of DP1 in the nucleolus.; PMID 16135794, 12446760)
501. CDK6 [Cytoplasm] + CyclinD [Cytoplasm] => CDK6/cyclin D1 (CDK6:CyclinD) [Cytoplasm] (association; PMID 9106657)
502. CDK6/cyclin D1 (CDK6:CyclinD) [Cytoplasm] => CDK6/cyclin D1 (CDK6:CyclinD) [Nucleus] (transport; catalysed by p27KIP1 [Nucleus], p21CIP1 [Nucleus]; All three Cip/Kip family members direct the accumulation of cylinD-CDK complexes in the nucleus.; PMID 10385618)
503. p27KIP1 [Nucleus] + CDK6/cyclin D1 (CDK6:CyclinD) [Nucleus] => cyclin D1*/CDK6/CDKN1B (CyclinD:CDK6:p27KIP1) [Nucleus] (association; The complex CYCLIND-CDK stability increases when bound to a Cip/Kip family member.; PMID 10385618)
504. CDK6/cyclin D1 (CDK6:CyclinD) [Nucleus] => CDK6/cyclin D1 (CDK6:CyclinD {phosphorylated at Thr286}) [Cytoplasm] (catalysed by GSK3beta [Nucleus]; PMID 12459251, 10385618, 16732330)
505. p21CIP1 [Nucleus] + CDK6/cyclin D1 (CDK6:CyclinD) [Nucleus] => cyclin D1*/CDK6/CDKN1A (CyclinD:CDK6:p21CIP1) [Nucleus] (association; PMID 16775416)
506. cyclin D1*/CDK6/CDKN1B (CyclinD:CDK6:p27KIP1) [Nucleus] => cyclin D1*/CDK6/CDKN1B (CyclinD:CDK6 {phosphorylated at Thr}:p27KIP1) [Nucleus] (catalysed by CDK7/cyclin H*/MNAT1 (CDK7 {phosphorylated at Thr170}:CyclinH:MNAT1) [Nucleus]; CDK activity stimulated by its CAK-complex phosphorylation.; PMID 12459251, 16782892)
507. CDK6/cyclin D1 (CDK6:CyclinD {phosphorylated at Thr286}) [Cytoplasm] => CDK6/cyclin D1 (CDK6:CyclinD {phosphorylated at Thr286}) [Cytoplasm] (transport; T286 phosphorylation promote association of cyclin D1 with its nuclear exporter CRM1, leading to cytoplasmic translocation of cylcin D1; PMID 12459251, 10385618, 12851486)
508. CDK6/cyclin D1 (CDK6:CyclinD {phosphorylated at Thr286}) [Cytoplasm] => CDK6 [Cytoplasm] + CyclinD {phosphorylated at Thr286} [Cytoplasm] (dissociation)
509. GSK3beta [Nucleus] => GSK3beta {phosphorylated} [Nucleus] (catalysed by AKT1 [Nucleus]; PMID 10385618, 12459251)
510. CHEK2 [Nucleus] => CHEK2 {phosphorylated at Thr68} [Nucleus] (catalysed by ATM/NBS1 (ATM {phosphorylated at Ser 1981}:NBS1 {phosphorylated}) [Nucleus]; Phosphorylation initiated by E2F1. E2F1 stimulates ATM to phosphorylate p53 (and Chk2); PMID 15024084, 15140942, 12773400, 10973490)
511. p53 [Nucleus] => p53 {phosphorylated at Ser15} [Nucleus] (catalysed by CHEK2 {phosphorylated at Thr68} [Nucleus], ATM/NBS1 (ATM {phosphorylated at Ser 1981}:NBS1 {phosphorylated}) [Nucleus], ATR [Nucleus]; ATM phosphorylates p53 in case of DNA double-strand breaks. ATR phosphorylates p53 in case of other types of DNA damages. E2F1 stimulates ATM to phosphorylate p53 (and Chk2); PMID 15024084, 15140942, 9843217, 9733515, 9733514)
512. p53 {phosphorylated at Ser15} [Nucleus] => p53 {phosphorylated at Ser15, phosphorylated at Ser20} [Nucleus] (catalysed by CHEK1 {phosphorylated at S317, phosphorylated at S345} [Nucleus], CHEK2 {phosphorylated at Thr68} [Nucleus]; PMID 15024084, 15140942)
513. CyclinH [Nucleus] + CDK7 [Nucleus] + MNAT1 [Nucleus] => CDK7/cyclin H*/MNAT1 (CDK7:CyclinH:MNAT1) [Nucleus] (association)
514. CDK7/cyclin H*/MNAT1 (CDK7:CyclinH:MNAT1) [Nucleus] => CDK7/cyclin H*/MNAT1 (CDK7 {phosphorylated at Thr170}:CyclinH:MNAT1) [Nucleus] (CDK7 activation by its phosphorylation at Thr-170; PMID 11355576)
515. p27KIP1 [Nucleus] => p27KIP1 {phosphorylated at Thr157} [Nucleus] (catalysed by AKT1 [Nucleus]; Phosphorylation of p27 at Thr-157 by AKT-1 induce its cytoplasmic localization.; PMID 12851486)
516. p27KIP1 {phosphorylated at Thr157} [Nucleus] => p27KIP1 {phosphorylated at Thr157} [Cytoplasm] (transport; Phosphorylation of p27 at Thr-157 in its NLS, which impair its nuclear import.; PMID 12851486, 9632134)
517. p21CIP1 [Nucleus] + PCNA [Nucleus] => PCNA/CDKN1A (PCNA:p21CIP1) [Nucleus] (association; Inhibition of PCNA by p21.; PMID 12814430)
518. p53 [Nucleus] + MDM2 [Nucleus] => MDM2:p53 [Nucleus] (association; catalysed by AKT1 [Nucleus]; Phosphorylations on p53 prevent its binding to MDM2. MDM2 phosphorylation by AKT favors the binding of MDM2 to p53 and its following degradation.; PMID 15140942, 15574337)
519. p21CIP1 [Nucleus] => p21CIP1 {phosphorylated at T145} [Nucleus] (catalysed by AKT1 [Nucleus]; Phosphorylation at T145 is catalyzed by the protein serine/threonine kinase Akt Phosphorylation of p21 at Thr-145 by AKT-1 induce its cytoplasmic localization.; PMID 16775416, 15798220, 11231573)
520. MDM2:p53 [Nucleus] => p53:MDM2 [Cytoplasm] (transport; PMID 9819415)
521. p53:MDM2 [Cytoplasm] => p53 [Cytoplasm] + MDM2 [Cytoplasm] (several steps; MDM2 = ubiquitin-ligase, regulates p53 stability: induice its degradation via the proteasome.; PMID 15024084)
522. MDM2 [Cytoplasm] => MDM2 [Nucleus] (transport; PMID 9819415)
523. MDM2 [Nucleus] => MDM2 {phosphorylated at S395} [Nucleus] (catalysed by ATM {phosphorylated at Ser 1981} [Nucleus]; MDM2 phosphorylation by ATM inhibits its interaction with p53 Phosphorylation at Ser395; PMID 15140942, 11331603)
524. MDM2 [Nucleus] + p14ARF [Nucleus] => MDM2:p14ARF [Nucleus] (association; PMID 12210082, 10498883)
525. MDM2:p14ARF [Nucleus] => MDM2:p14ARF [Nucleolus] (transport; PMID 12210082, 10498883)
526. p53 [Cytoplasm] => (degraded) (PMID 9819415)
527. p21CIP1 {phosphorylated at T145} [Nucleus] => p21CIP1 {phosphorylated at T145} [Cytoplasm] (transport; Relocalization of p21 from the nucleus to the cytosol; PMID 16775416, 9632134)
528. ATM [Nucleus] => ATM {phosphorylated at Ser 1981} [Nucleus] (catalysed by ATM [Nucleus]; Auto-phosphorylation catalysed by E2F1 Autophosphorylation of ATM within dimeric ATM complexes; PMID 15829956, 15140942, 15024084, 12556884)
529. NBS1 [Nucleus] => NBS1 {phosphorylated} [Nucleus] (catalysed by ATM {phosphorylated at Ser 1981} [Nucleus]; PMID 12814430, 12861053)
530. ATM {phosphorylated at Ser 1981} [Nucleus] + NBS1 {phosphorylated} [Nucleus] => ATM/NBS1 (ATM {phosphorylated at Ser 1981}:NBS1 {phosphorylated}) [Nucleus] (association)
531. CHEK1 [Nucleus] => CHEK1 {phosphorylated at S317, phosphorylated at S345} [Nucleus] (catalysed by ATR [Nucleus]; Phosphorylation by ATR at Ser-317 et Ser-345; PMID 15024084, 15190204, 10859163, 11090622, 11390642, 15279789, 12781359, 15272308, 12766152, 16431910, 10859164, 16360315)

Genes: PPP1CA, PPP1CB, PPP1CC, ANAPC1, ANAPC2, CDC27, ANAPC4, ANAPC5, CDC16, ANAPC7, CDC23, ANAPC10, ANAPC11, CDC26, ANAPC13, CDC20, RB1, TFDP1, TOPBP1, KAT2B, CDK2, CCNA1, CCNA2, E2F1, HDAC1, E2F4, TFDP2, RBL1, RBL2, CCNE1, CCNE2, CCND1, CCND2, CCND3, CDK6, SUV39H1, CDK4, SIN3B, CDKN1B, ARID1A, CBX3, CCNC, CDK3, MAX, MGA, RYBP, RING1, PCGF2, PHC1, BMI1, E2F6, EPC1, EHMT2, EHMT1, EZH2, EED, CDKN2A, CDKN2B, CDC37, HSP90AA1, CDK1, CCNB1, CCNB2, CCNB3, CDK7, CCNH, MNAT1, PCNA, ATM, NBN, TP53, MDM2, CDKN1A, PPP1R1A, PPP1R1C, PPP1R2, PPP1R3D, FZR1, E2F7, E2F3, E2F2, WEE1, E2F5, CDC25C, CDKN3, GTF2H1, GTF2H2, GTF2H2B, GTF2H2C, GTF2H2C_2, GTF2H3, GTF2H4, GTF2H5, CDC14A, SERTAD1, GSK3B, AKT1, CHEK1, CHEK2, CREBBP, EP300, E2F8, PURA, CDCA7, CDCA4, BRD7, UXT, WDR36, ZNF451, ZNF83, WWOX, TYMS, TRIM55, TUBA1A, UBB, UHRF1, TOP2A, TP53BP1, ACOT13, STMN1, SUZ12, SSR4, SRPRA, SPAG7, SOAT2, SNX19, SLC25A14, SLC3A2, SIVA1, FOXO3, ECE1, NRP1, PLAU, UNG, TP73, TERT, SKP2, DUSP2, MIR17HG, MCM8, FOXO1, TK1, SNRPE, MCM7, RRM2, PBK, CLSPN, RPL32, POLD3, RRM1, SERPINE1, ACR, BARD1, BTRC, CSTF1, CSTF3, DBF4B, FBXO5, FGFR1, HOXA3, JPH2, NDC80, RFC5, CNOT9, DBF4, CASP3, CYC1, DHFR, H19, PPARG, PPP1R13B, RPA2, RPL8, BCL2, PFKFB1, PFKFB2, PFKFB3, PFKFB4, RBM25, CASP7, CASP8, CDC6, MELK, MYCN, PTGS2, MAD2L1, MCM5, METAP2, MLH1, MRPL27, MSH2, MTHFD1, NEK2, PLK1, POLA1, POLA2, PRKDC, PSMA4, RAD54L, AURKB, BIRC5, BRCA1, CASP9, CDC25A, CDT1, NCAPD2, DDX11, DNMT1, EIF2AK2, EXOSC8, FGFR2, FHIT, GAB2, MYC, DIRAS3, FSHR, HRK, MYBL2, RAD51AP1, YBX3, ESR1, ACTG1, ACTN4, APAF1, ATP5PF, AXIN2, BBC3, BCL2L11, CBX5, CDKN2C, CES1, CES2, CES3, CES4A, CES5A, COX4I1, GMNN, ISYNA1, JMY, LGALS1, MCAM, MCL1, MCM3, MCM10, MYB, MXD3, NPAT, PMAIP1, PNRC2, RBBP4, RBBP8, BUB1, KPNA2, MCM6, PKMYT1, ATR